YOR385W (SGD:S000005912)
Organism: Saccharomyces cerevisiae S288C
Type: Gene Ontology causal activity model

Annotated activities:
- YOR385W has no recorded molecular function [no data found: GO_REF:0000015]
- YOR385W has no recorded biological process [no data found: GO_REF:0000015]
Other statements:
- YOR385W (located in cytoplasm) [high throughput direct assay: PMID 14562095]